Relations of Homo sapiens PIP5K1C in PhosphoSitePlus, through Pathway Commons

PIP5K1C has its phosphorylation controlled by AKT1 [PMID 26149501, 27780861]; AKT2 [PMID 26149501, 27780861]; CDK1 [PMID 15738269]; CDK5 [PMID 15738269, 30040488]; MAPK3 [PMID 15738269]; PDPK1 [PMID 27775029, 30555634]; PRKD1 [PMID 27775029, 30555634]; RPS6KB1 [PMID 26149501, 27780861]; SRC [PMID 15738269, 16616931, 20850356].